Transcription factor: PHF8 (PHD finger protein 8)
Species: Homo sapiens
Database: CollecTRI
Content: signed transcription factor to target gene interactions collected from curated and text-mined resources

Activated targets (1):
- KDM5C (lysine demethylase 5C): GOA; PMID 31691806

Targets with no sign in the literature, counted as activated by default (1):
- CDC20 (cell division cycle 20): TRRUST; PMID 23979597
